Variant: TNFRSF13B mutation
KEGG variant 23495v1, Homo sapiens
Type: Loss of function
Gene: TNFRSF13B  tumor necrosis factor receptor superfamily member 13B

Variations
- mutations; OmimVar: 604907

Networks
- TNF signaling (nt06516)

Diseases
- Common variable immunodeficiency (H00088)

References
- Castigli E et al. TACI is mutant in common variable immunodeficiency and IgA deficiency. Nat Genet 37:829-34 (2005) PMID:16007086
